ATRAID
Organism: Homo sapiens
Identifier: Q6UW56
Protein name: All-trans retinoic acid-induced differentiation factor

Regulation collected from pathway and interaction resources:
1. AR (Androgen receptor) regulates transcription of ATRAID [HTRIdb; PMID 20610535]
2. FOXP3 (Forkhead box protein P3) regulates transcription of ATRAID [HTRIdb; PMID 20554955]
3. Binding partners, no direction known: LPP [HPRD, SPIKE; PMID 16169070]; NELL1 [IntAct, Lit-BM-17; PMID 21723284]

Intercellular roles and location: cell surface, intracellular, plasma membrane, plasma membrane transmembrane, transmembrane, transmembrane predicted